Metabolic pathway engineering for TAL synthesis in P
Metabolic Engineering of Pichia pastoris for the Production of Triacetic Acid Lactone. Linjuan Feng, et al. J Fungi (Basel). 2023 Apr;9(4). PMC10145311, F1

Metabolic pathway engineering for TAL synthesis in P. pastoris. Heterologous genes and deleted genes are presented in red and blue, respectively. PFK1, phosphofructokinase; PYK1, pyruvate kinase; XR, xylose reductase; XDH, xylitol dehydrogenase; XKS, xylulokinase; xPK, xylulose-5-phosphate specific phosphoketolase; PTA, phosphotransacetylase; ACC1, acetyl-CoA-carboxylase; Gh2PS, 2-pyrone synthase; G6P, glucose-6-phosphate; GL6P, gluconolactone-6-phosphate; 6PG, gluconate-6-phosphate; Ru5P, ribulose-5-phosphate; Xu5P, xylulose-5-phosphate; S7P, sedoheptulose-7-phosphate; GAP, glyceraldehyde-3-phosphate; F6P, fructose-6-phosphate; E4P, erythrose-4-phosphate; FBP, D-fructose-1,6-diphosphate; PEP, phosphoenolpyruvate; PYR, pyruvate; DHA, dihydroxyacetone; DHAP, dihydroxyacetone phosphate; FALD, formaldehyde; Acetyl-P, acetyl-phosphate; TAL, triacetic acid lactone.

Text mining of the figure suggests these Homo sapiens genes: ACOX1, RASA1, RGS6, XDH, SORD, FBP1, FOLR1, FOLR2, FUBP1, RAB14, PAEP, PREP, PTPN22, PDC, PNKD, ABCD1, F11, PTCRA, PLA2G15, ACSS2, ACCS, TALDO1, LRSAM1, ACACA, BCL2A1
